Pathway: acetyl-CoA biosynthesis
Organism: Clostridium botulinum (strain Eklund 17B / Type B)

Class: Metabolic intermediate biosynthesis

Sub-pathway: acetyl-CoA from acetate
Step 1 of 2: Acetate kinase, gene ackA (CLL_A1235), UniProt B2TJ17, EC 2.7.2.1
  acetate + ATP = acetyl phosphate + ADP [RHEA:11352]
  Cofactors: Mg(2+), Mn(2+)
  Location: Cytoplasm
  Function: Catalyzes the formation of acetyl phosphate from acetate and ATP. Can also catalyze the reverse reaction.
  Evidence for the pathway: by sequence model
